SynGO synapse annotation of Lrrc4b
Organism: Rattus norvegicus
Type: Gene Ontology causal activity model
Rationale: LRRC4b expressed in non-neural cells induces functional presynaptic differentiation in contacting axons. Direct aggregation of LRRC4b on the surface of dendrites induces coclustering of excitatory postsynaptic proteins. LRRC4b interacts with LAR. Soluble LAR reduces LRRC4b-induced presynaptic differentiation. 19/2/2018 Pim - Fig.6 features a cell-cell-aggregation assay that demonstrates the adhesive properties of LRRC4b.. Experimental description: Methods Mixed-culture assay. Briefly, primary hippocampal neuron cultures at 10 d in vitro (10 DIV) prepared from embryonic day 18-19 (E18-19) rats were cocultured with HEK293T cells. DNA constructs and antibodies. Full-length human NGL-1 (NM_020929, amino acids 1-641) and rat NGL-3 (XM_218615, amino acids 1-709) were subcloned into pEGFP-N1 (Clontech). Human LAR (amino acids 1-1881) was subcloned into pECFP-N1 (Clontech).

Annotated activities:
1. activity of Lrrc4b [cell-based assay, confocal microscopy, immunodetection assay, over expression analysis: PMID 19252495]
   part of: synaptic membrane adhesion (occurs in hippocampal formation) [PMID 19252495]

Gene products: Lrrc4b